Automatic matches of the figure's words to Homo sapiens gene names (unchecked): IGBP1, HSD17B1, HSD3B1, SEMA6A, PPIG, CYP17A1, CYP19A1, CYP20A1, CYP21A2, CYP24A1, CYP39A1, TBXAS1, CYP46A1, CYP51A1, CYP1A1, CYP1A2, CYP1B1, CYP11A1, CYP11B1, CYP11B2, CYP2A13, CYP2A6, CYP2A7, CYP2B6, CYP2C18, CYP2C19, CYP2C8, CYP2C9, CYP2D6, CYP2D7, CYP2E1, CYP2F1, CYP2J2, CYP2R1, CYP2S1, CYP2U1, CYP2W1, CYP26A1, CYP26B1, CYP26C1, CYP27A1, CYP27B1, CYP27C1, CYP3A4, CYP3A43, CYP3A5, CYP3A7, CYP4A11, CYP4A22, CYP4B1, CYP4F11, CYP4F12, CYP4F2, CYP4F22, CYP4F3, CYP4F8, CYP4V2, CYP4X1, CYP4Z1, CYP7A1, CYP7B1, CYP8B1, PTGIS

Caption: Simplified pathway of follicular steroid synthesis from progesterone (P) and dehydroepiandrosterone (DHEA) via androstenedione (A4) to testosterone (T), 5a-dihydrotestosterone (DHT), estriol (E1), and 17β-estradiol (E2). Respective enzymes are indicated in arrows: 3b-HSD 3b-hydroxysteroid dehydrogenase, 17b-HSD 17b-3b-hydroxysteroid dehydrogenase, Cyp19 aromatase. Significant correlation coefficients calculated for pairs of steroids at the clutch (upper value) and egg (lower value) levels are indicated in bold (see Table )
Paper: Yolk steroids in great tit Parus major eggs: variation and covariation between hormones and with environmental and parental factors. C. M. Lessells, et al. Behav Ecol Sociobiol. 2016;70:843-856. PMC4859857, F3
Pathway figure: Simplified pathway of follicular steroid synthesis from progesterone (P) and dehydroepiandrosterone (DHEA) via androstenedione (A4) to testosterone (T), 5a-dihydrotestosterone (DHT), estriol (E1), and 17Beta-estradiol (E2)
